ESR-mediated signaling

Organism: Homo sapiens
Source: Reactome R-HSA-8939211

Estrogens are a class of hormones that play a role in physiological processes such as development, reproduction, metabolism of liver, fat and bone, and neuronal and cardiovascular function (reviewed in Arnal et al, 2017; Haldosen et al, 2014). Estrogens bind estrogen receptors, members of the nuclear receptor superfamily. Ligand-bound estrogen receptors act as nuclear transcription factors to regulate expression of genes that control cellular proliferation and differentiation, among other processes, but also play a non-genomic role in rapid signaling from the plasma membrane (reviewed in Hah et al, 2014;Schwartz et al, 2016).
References, PMID: 27288742, 23810978, 28539435, 23954741

Parent pathway: Signaling by Nuclear Receptors
Child pathways:
- Extra-nuclear estrogen signaling
- Estrogen-dependent gene expression

Steps, following the curated links (steps without a link are placed after those that make their inputs):

Reaction 1: ESTG translocates to the nucleus
Reaction: ESTG [extracellular region] -> ESTG [nucleoplasm]
Extracellular estrogens diffuse freely across the plasma membrane and into the nucleus. In the nucleus, estrogens interact with estrogen receptors and, in conjunction with other transcriptional regulators, promote changes in estrogen-responsive transcription (reviewed in Hall et al, 2001; Deroo and Korach, 2006; Hah and Kraus, 2014). The estrogen receptor binds endogenous estrogens such as 17 beta estradiol (E2, the most potent ligand), estrone (E1), estriol (E3) and estretol (E4), as well as other physiological ligands such as oxysterols derivatives like 27-hydroxycholesterol (reviewed in Arnal, 2017; Nguyen et al, 2015; Nelson et al, 2013). In addition to naturally occurring ligands, there are many other synthetic estrogen ligands in clinical use that bind the estrogen receptor and modulate biological response. These include agonists, which mimic the effect of naturally occurring estrogens, mixed agonist-antagonists (also known as selective estrogen receptor modulators, or SERMs, which show tissue-specific activities) and antagonists (reviewed in Cosman and Lindsay, 1999; Katzenellenbogen et al, 2000; Bai and Gust, 2009; Farooq, 2015).
Where:
  ESTG = estrogen
References, PMID: 11162936, 23810978, 19274700, 11459850, 10368777, 16511588, 25866274
Next: step 2, step 3

Reaction 2: ESTG binds ESR1:chaperone complex
Reaction: ESR1:chaperone complex + ESTG -> ESTG:ESR1:chaperone complex
Takes place in: nucleoplasm
In the nucleus, estrogens bind to estrogen receptors, members of the nuclear receptor superfamily. Human cells have 2 estrogen receptors, ER alpha and ER beta, encoded by two genes. Expression of the two genes varies by tissue: both are expressed in the central nervous system, the cardiovascular system, the urogenital tract and in the breast and bone; ER alpha expression predominates in the uterus, mammary gland, and liver, and the gastrointestinal tract expresses only ER beta (Pearce and Jordan, 2004; Gustafsson et al, 1999; Pfaffl et al, 2001; reviewed in Bai and Gust, 2009). The receptors show 47% identity overall and share a common organization consisting of 6 domains: an N-terminal A/B domain with ligand-independent activation function, a C domain containing the 2 DNA-binding zinc fingers, a hinge region (D) with a nuclear localization signal, an E domain that contains the ligand binding and dimerization domains as well as a ligand-dependent transactivation function, and a C-terminal F domain of poorly characterized function. The DNA-binding domain is the most highly conserved (97% identity) while the ligand-bindind domain is more variable (47% identity) (reviewed in Ruff et al, 2000; Bai and Gust, 2009). ER alpha and beta can homo- and heterodimerize, and recognize a common estrogen-response element due to their shared DNA-binding domains (reviewed in Bai and Gust, 2009). Functional studies suggest that ER alpha and beta have overlapping but distinct roles in estrogen-responsive transcription (Harrington et al, 2003; Katzenellenbogen and Katzenellenbogen, 2000; Pearce and Jordan, 2004; Pfaffl et al, 2001)
In the unliganded state, estrogen receptors are part of a multi-subunit complex containing HSP90, p23 (also known as PTGES3) and other chaperone-associated proteins (Joab et al, 1984; Segnitz et al, 1995; Knoblauch et al, 1999; Bouhouche-Chatelier et al, 2001; Fliss et al, 2000; Oxelmart et al, 2006; reviewed in Smith and Toft, 2008; Bai and Gust, 2009). This complex is part of a chaperone binding and release cycle shared by many nuclear receptors (described in more detail in the pathway "HSP90 chaperone cycle for steroid hormone receptors") that governs receptor folding and activity and may contribute to a high-affinity conformation of the ligand-binding domain (reviewed in Pratt and Toft, 1997; Smith and Toft, 2008). HSP90 release from the receptor complex requires ATP hydrolysis (Smith et al, 1993; Grenert et al, 1997; Panaretou et al, 1998; Obermann et al, 1998; Smith et al, 1992; reviewed in Smith and Toft, 2008).
Where:
  ESR1:chaperone complex = complex of 2 TPR-containing co-chaperones, HSP90 dimer:ATP, ESR1, 2 PTGES3
  TPR-containing co-chaperones = any of PPID, FKBP4(1-459), FKBP5, PPP5C
  HSP90 dimer:ATP = complex of 2 HSP90:ATP
  HSP90:ATP = complex of ATP, HSP-90
  HSP-90 = any of HSP90AA1(2-732), HSP90AB1(2-724)
  ESTG:ESR1:chaperone complex = complex of ESR1:chaperone complex, ESTG
References, PMID: 9295332, 11478682, 11162936, 11795466, 12943986, 10207098, 18451092, 9183567, 15094156, 9817749, 10588810, 10822011, 7892243, 11250728, 6201744, 19274700, 16809759, 9707442
Next: step 4

Reaction 3: ESTG binds ESR2:chaperone complex
Reaction: ESR2:chaperone complex + ESTG -> ESTG:ESR2:chaperone complex
Takes place in: nucleoplasm
In the nucleus, estrogens bind to estrogen receptors, members of the nuclear receptor superfamily. Human cells have 2 estrogen receptors, ER alpha and ER beta, encoded by two genes (ESR1 and ESR2 respectively). Expression of the two genes varies by tissue: both are expressed in the central nervous system, the cardiovascular system, the urogenital tract and in the breast and bone; ER alpha expression predominates in the uterus, mammary gland, and liver, and the gastrointestinal tract expresses only ER beta (Pearce and Jordan, 2004; Gustafsson et al, 1999; Pfaffl et al, 2001; reviewed in Bai and Gust, 2009). The receptors show 47% identity overall and share a common organization consisting of 6 domains: an N-terminal A/B domain with ligand-independent activation function, a C domain containing the 2 DNA-binding zinc fingers, a hinge region (D) with a nuclear localization signal, an E domain that contains the ligand binding and dimerization domains as well as a ligand-dependent transactivation function, and a C-terminal F domain of poorly characterized function. The DNA-binding domain is the most highly conserved (97% identity) while the ligand-bindind domain is more variable (47% identity) (reviewed in Ruff et al, 2000; Bai and Gust, 2009). ER alpha and beta can homo- and heterodimerize, and recognize a common estrogen-response element due to their shared DNA-binding domains (reviewed in Bai and Gust, 2009). Functional studies suggest that ER alpha and beta have overlapping but distinct roles in estrogen-responsive transcription (Harrington et al, 2003; Katzenellenbogen and Katzenellenbogen, 2000; Pearce and Jordan, 2004; Pfaffl et al, 2001)
In the unliganded state, estrogen receptors are part of a multi-subunit complex containing HSP90, p23 (also known as PTGES3) and other chaperone-associated proteins (Joab et al, 1984; Segnitz et al, 1995; Knoblauch et al, 1999; Bouhouche-Chatelier et al, 2001; Fliss et al, 2000; Oxelmart et al, 2006; reviewed in Smith and Toft, 2008; Bai and Gust, 2009). This complex is part of a chaperone binding and release cycle shared by many nuclear receptors (described in more detail in the pathway "HSP90 chaperone cycle for steroid hormone receptors") that governs receptor folding and activity and may contribute to a high-affinity conformation of the ligand-binding domain (reviewed in Pratt and Toft, 1997; Smith and Toft, 2008). HSP90 release from the receptor complex requires ATP hydrolysis (Smith et al, 1993; Grenert et al, 1997; Panaretou et al, 1998; Obermann et al, 1998; Smith et al, 1992; reviewed in Smith and Toft, 2008).
Where:
  ESR2:chaperone complex = complex of ESR2, 2 TPR-containing co-chaperones, HSP90 dimer:ATP, 2 PTGES3
  ESTG:ESR2:chaperone complex = complex of ESR2:chaperone complex, ESTG
References, PMID: 9295332, 11478682, 11162936, 11795466, 12943986, 10207098, 18451092, 9183567, 15094156, 9817749, 10588810, 10822011, 7892243, 11250728, 6201744, 19274700, 16809759, 9707442
Next: step 4

Reaction 4: HSP90-dependent ATP hydrolysis promotes release of ESR:ESTG from chaperone complex
Reaction: ESR:ESTG:chaperone complex -> ADP + 2 TPR-containing co-chaperones + ESR:ESTG + 2 Pi + 2 PTGES3 + 2 HSP-90
Takes place in: nucleoplasm
Catalysed by: ESR:ESTG:chaperone complex, ATP hydrolysis activity (active unit: HSP-90) (EC 3.6.1.3)
Release of the estrogen receptor from the chaperone complex requires requires HSP90-dependent ATP hydrolysis, and occurs at the same rate in the presence and absence of ligand (Smith et al, 1992; Smith et al, 1993; Aumais et al, 1997; Grenert et al, 1997; Obermann et al, 1998; Panaretou et al, 1998; reviewed in Smith and Toft, 2008). In the absence of ligand, released ERs are recaptured by HSP40 through its interaction with the ligand binding domain (LBD), priming reassembly of the chaperone complex. Ligand binding may result in the loss of the HSP40-binding site, allowing the receptor to escape repetitive rounds of chaperone complex assembly, and freeing it for DNA-binding (reviewed in Smith and Toft, 2008).
Where:
  ESR:ESTG:chaperone complex = any of ESTG:ESR1:chaperone complex, ESTG:ESR2:chaperone complex
  ESR:ESTG = any of ESR2:ESTG, ESR1:ESTG
  ESR2:ESTG = complex of ESR2, ESTG
  ESR1:ESTG = complex of ESTG, ESR1
References, PMID: 9295332, 7906860, 9115298, 18451092, 1730655, 9707442, 9817749
Next: step 5

Reaction 5: ESR dimerizes
Reaction: 2 ESR:ESTG -> ESR multimer:ESTG
Takes place in: nucleoplasm
Upon ligand binding, estrogen receptors form homo- or heterodimers mediated by dimerization domains in the DNA-binding and ligand-binding regions (White et al, 1991; Schwabe et al, 1993; Kuntz et al, 1997; Kumar and Chambon, 1998; Powell et al, 2010). Estrogen receptor dimers regulate transcription of estrogen-responsive genes either by direct binding to estrogen response elements (characterized by a palindromic consensus sequence AGGTCA separated by a 3bp spacer) or by interacting with other DNA binding transcriptional regulators (reviewed in Smith and Toft, 2008; Bai and Gust, 2009; Ikeda et al 2015; Liu and Cheung, 2014). Binding of estrogen receptors to the DNA promotes the assembly of higher order transcriptional complexes containing methyltransferases, histone acetyltransferases and other transcriptional activators, which promote transcription by establishing active chromatin marks and by recruiting general transcription factors and RNA polymerase II. ESR1- and estrogen-dependent recruitment of up to hundreds of coregulators has been demonstrated by varied co-immunoprecipitation and proteomic approaches (Kittler et al, 2013; Mohammed et al, 2013; Foulds et al, 2013; Mohammed et al, 2015; Liu et al, 2014; reviewed in Magnani and Lupien, 2014; Arnal, 2017).
Where:
  ESR multimer:ESTG = any of ESR1 dimer:ESTG, ESR2 dimer:ESTG, ESR1:ESR2:ESTG
  ESR1 dimer:ESTG = complex of ESR1 homodimer, 2 ESTG
  ESR1 homodimer = complex of 2 ESR1
  ESR2 dimer:ESTG = complex of 2 ESR2, 2 ESTG
  ESR1:ESR2:ESTG = complex of 2 ESTG, ESR1:ESR2
  ESR1:ESR2 = complex of ESR2, ESR1
References, PMID: 1720327, 20353944, 9346945, 3167974, 23850489, 23684889, 18451092, 25500870, 23375374, 24071518, 23403292, 19274700, 25303530, 8221895, 26153859
Leads on, in another pathway, to: ESR1:ESTG binds CXXC5 gene (in Estrogen-dependent gene expression); Binding of AP1 transcriptional activator complexes to CCND1 promoter (in Estrogen-dependent gene expression); ESR1:ESTG, JUND:FOSB and Cohesin Complex bind distal enhancer elements in MYC gene promoter (in Estrogen-dependent gene expression); RUNX1 binds ESR1 (in Estrogen-dependent gene expression); ERBB4s80 forms a complex with estrogen receptor ESR1 (in Nuclear signaling by ERBB4); ESR1:ESTG and KDM4B bind H3K9me3 target gene enhancers (in Estrogen-dependent gene expression); ESR1:ESTG and EP300 are recruited to TFF3 promoter (in Estrogen-dependent gene expression); ESR1 binds the AXIN1 gene (in Estrogen-dependent gene expression); Overexpressed HIST1H2AC and ESR1:ESTG bind MYC and BCL2 genes (in Estrogen-dependent gene expression); ESR1:ESTG bind the EBAG9 5' region (in Estrogen-dependent gene expression); ESR1:ESTG binds to proximal and distal regions of the CTSD promoter (in Estrogen-dependent gene expression)

Reaction 6: 27-hydroxysterol binds ESR1, ESR2
Reaction: ESR1,2 + 27-OH-CHOL -> 27-OH-CHOL:ESR1,2
Takes place in: nucleoplasm
27-hydroxycholesterol binds directly to ESR1 and ESR2 to modulate estrogen signaling in a cell-, tissue-, and gene-specific manner, making it a physiological selective ER modulator (SERM) (Umetani et al, 2007; Nelson et al, 2013; Nguyen et al, 2015). In the context of breast cancer, 27-HC acts as an estrogen agonist, promoting ER-dependent cellular proliferation. The development of resistance to aromatase inhibitors in breast cancer can arise in part through epigenetic reprogramming that activates the cholesterol biosynthetic pathway, elevating 27-HC levels and resulting in constitutive ER alpha activation (Nelson et al, 2013; Nguyen et al, 2015). Note that 27-HC binding to the estrogen receptors likely occurs in the context of a chaperone complex as is the case for estrogens, however this has not been explicitly demonstrated.
Where:
  ESR1,2 = any of ESR1, ESR2
  27-OH-CHOL = (25R)-cholest-5-ene-3beta,26-diol
  27-OH-CHOL:ESR1,2 = complex of ESR1,2, 27-OH-CHOL
References, PMID: 24288332, 26610607, 17873880

Reaction 7: Estrogen-independent phosphorylation of ESR1 S118 by MAPK1 and MAPK3
Reaction: ESR1:chaperone complex + ATP -> ADP + TPR-containing co-chaperones + Pi + p-S118-ESR1 dimer + PTGES3 + HSP-90
Takes place in: nucleoplasm
Catalysed by: p-T,Y MAPK dimers, protein serine/threonine kinase activity (EC 2.7.11.-)
ESR1-mediated signaling can be initiated in an estrogen-independent manner downstream of stimuli such as EGF, NRG1, IGF, insulin, dopamine and cAMP (Ignar-Trowbridge et al, 1993, Pietras et al, 1995; Ma et al, 1994; Newton et al, 1994; Smith et al, 1993; Aronica and Katzenellenbogen, 1993). Stimulation with EGF or IFGF-1 promotes the MAPK-dependent phosphorylation of ESR1 at serine 118, which contributes to interaction with CBP/p300 and the p160 family of coactivators (Bunone et al, 1996; Chen et al, 2002; Cheng et al, 2007; reviewed in Anbalagan and Rowan, 2105). Serine 118 is also phosphorylated in response to estrogen stimulation (Chen et al, 2002; reviewed in Anbalagan and Rowan, 2015).
The relationship between MAPK-dependent S118 phosphorylation of ESR1 and the release from the cochaperone complex and ESR1 dimerization is not clear. In this reaction, all these events are shown happening simultaneously.
Where:
  p-S118-ESR1 dimer = complex of 2 p-S118-ESR1
  p-S118-ESR1: with O-phospho-L-serine at 118
  p-T,Y MAPK dimers = any of phospho-ERK-1 dimer, p-Y185,Y187 MAPK1 dimer
  phospho-ERK-1 dimer = complex of 2 p-T202,Y204-MAPK3
  p-T202,Y204-MAPK3: with O-phospho-L-threonine at 202, O4'-phospho-L-tyrosine at 204
  p-Y185,Y187 MAPK1 dimer = complex of 2 p-T185,Y187-MAPK1
  p-T185,Y187-MAPK1: with O-phospho-L-threonine at 185, O4'-phospho-L-tyrosine at 187
References, PMID: 7689695, 17615152, 7984152, 8641283, 8180109, 7784095, 8327492, 8232319, 12118371, 25597633

Reaction 8: ESR1 binds ESR1 antagonists
Reaction: ESR1 antagonists + ESR1:chaperone complex -> ESR1:ESR1 antagonists
Takes place in: nucleoplasm
Estrogen receptor alpha (ERα, NR3A1, nuclear receptor subfamily 3 group A member 1), encoded by the ESR1 gene, is a nuclear hormone receptor that is activated by the sex hormone estrogen. ESR1 can mediate the physiological development and function of various organ systems, including the reproductive, central nervous, skeletal, and cardiovascular systems (Kassem 1997). Accordingly, ESR1 is widely expressed throughout the body.
Antiestrogens (aka estrogen antagonists or estrogen blockers) are a class of drugs which prevent endogenous estrogens like estradiol from mediating their biological effects in the body. They act by blocking the estrogen receptor (selective estrogen receptor modulators (SERMs)) or inhibiting/suppressing estrogen production (selective estrogen receptor downregulators (SERDs)) (Kuiper et al. 1997, Sasson 1991, Fan et al. 2007). SERMs include tamoxifen (Wang et al. 2004), clomifene (Kurosawa et al. 2010), bazedoxifene (Toniti et al. 2011) and raloxifene (Schafer et al. 1999), and a SERD drug is fulvestrant (Schmidt et al. 2003).
Bazedoxifene is used in the treatment of moderate to severe vasomotor symptoms associated with menopause and for postmenopausal osteoporosis (Genant 2011, Rossini et al. 2013). Fulvestrant used to treat hormone receptor (HR)-positive metastatic breast cancer in postmenopausal women (Lee et al. 2017, Lei et al. 2020).
Clomiphene, is a medication used to treat infertility in women who do not ovulate, including those with polycystic ovary syndrome (Hughes et al. 2010). Raloxifene medication used to prevent and treat osteoporosis in postmenopausal women and those on glucocorticoids. It is also used to reduce the risk of breast cancer in those at high risk (Scott et al. 1999). Tamoxifen is used for the treatment of both early and advanced estrogen receptor-positive (ER-positive or ER+) breast cancer in pre- and postmenopausal women (Jordan 2021). Tamoxifen is also used for ovulation induction to treat infertility in women with anovulatory disorders.
Where:
  ESR1 antagonists = any of LY-156758, ZD-9238, TSE-424, TAM, clomiphene
  LY-156758 = raloxifene [Guide to Pharmacology:2820]
  ZD-9238 = fulvestrant [Guide to Pharmacology:1015]
  TSE-424 = bazedoxifene [Guide to Pharmacology:7355]
  TAM = tamoxifen [Guide to Pharmacology:1016]
  clomiphene = clomiphene [Guide to Pharmacology:4159]
  ESR1:ESR1 antagonists = complex of ESR1 antagonists, ESR1:chaperone complex
References, PMID: 28043088, 20379036, 11150164, 20091498, 9357492, 33151906, 12672240, 10485477, 23901263, 17033922, 14605097, 21693498, 2011412, 22393957, 9048584, 10507743, 33046982

Reaction 9: ESR1 binds ESR1 agonists
Reaction: ESR1:chaperone complex + ESR1 agonists -> ESR1:ESR1 agonists
Takes place in: nucleoplasm
Estrogen receptor alpha (ERα, NR3A1, nuclear receptor subfamily 3 group A member 1), encoded by the ESR1 gene, is a nuclear hormone receptor that is activated by the sex hormone estrogen. ESR1 can mediate the physiological development and function of various organ systems, including the reproductive, central nervous, skeletal, and cardiovascular systems. Accordingly, ESR1 is widely expressed throughout the body.
Synthetic nonsteroidal estrogen agonists are used to treat a variety of gynecological disorders (Stauffer et al. 2000, Sasson 1991, Kuiper et al. 1997). Diethylstilbestrol was previously used in the prevention of miscarriage or premature delivery but later only used in the treatment of prostate or breast cancer. Ethinylestradiol, when combined with progestins, is mainly used as a contraceptive and for certain menopausal conditions.
Tamoxifen has mixed estrogenic and antiestrogenic activity, dependent on tissue type. For instance, tamoxifen has predominantly antiestrogenic effects in breast tissue (Wang et al. 2004) but predominantly estrogenic effects in the uterus and liver. Tamoxifen was indicated to treat estrogen receptor positive metastatic breast cancer in adults but has since been superceded by aromatase inhibitors such as anastrozole (Howell et al. 2005). A beneficial side effect of tamoxifen is that it prevents osteoporosis by acting as an agonist in bone cells (Kassem 1997). Tibolone is an estrogen receptor agonist with a preference for ESR1 (Escande et al. 2009). It is indicated for the relief of post-menopausal symptoms and for the prevention of osteoporosis.
Where:
  ESR1 agonists = any of stilboestrol, ethinylestradiol, TAM, tibolone
  stilboestrol = diethylstilbestrol [Guide to Pharmacology:2801]
  ethinylestradiol = ethinylestradiol [Guide to Pharmacology:7071]
  tibolone = tibolone [Guide to Pharmacology:9711]
  ESR1:ESR1 agonists = complex of ESR1:chaperone complex, ESR1 agonists
References, PMID: 15639680, 11150164, 9048584

Members (sub-pathways included) (191): AGO1, AGO2, AGO3, AGO4, AKT1, AKT2, AKT3, AREG, ATF2, AXIN1, BCL2, BTC, CALM1, CARM1, CAV1, CAV2, CBFB, CCND1, CCNT1, CDK9, CDKN1B, CHD1, CITED1, CREB1, CREBBP, CTSD, CXCL12, CXXC5, DDX5, EBAG9, EGF, EGFR, ELK1, EP300, EPGN, ERBB4, EREG, ESR1, ESR2, FKBP4, FKBP5, FOS, FOSB, FOXA1, FOXO3, GATA3, GNAI1, GNAI2, GNAI3, GNAT3, GNB1, GNB2, GNB3, GNB4, GNB5, GNG10, GNG11, GNG12, GNG13, GNG2, GNG3, GNG4, GNG5, GNG7, GNG8, GNGT1, GNGT2, GPAM, GREB1, GTF2A1, GTF2A2, GTF2F1, GTF2F2, H2AB1, H2AC14, H2AC18, H2AC20, H2AC4, H2AC6, H2AC7, H2AJ, H2AX, H2AZ2, H2BC1, H2BC11, H2BC12, H2BC12L, H2BC13, H2BC14, H2BC15, H2BC17, H2BC21, H2BC26, H2BC3, H2BC4, H2BC5, H2BC9, H3-3A, H3C1, H3C15, H4C1, HBEGF, HDAC1, HRAS, HSP90AA1, HSP90AB1, IGF1R, JUN, JUND, KANK1, KAT2B, KAT5, KCTD6, KDM1A, KDM4B, KPNA2, KRAS, MAPK1, MAPK3, MED1, MIR26A1, MIR26A2, MIR26B, MMP2, MMP3, MMP7, MMP9, MOV10, MYB, MYC, NCOA1, NCOA2, NCOA3, NOS3, NR5A2, NRAS, NRIP1, PDPK1, PGR, PIK3CA, PIK3R1, PIK3R2, PIK3R3, POLR2A, POLR2B, POLR2C, POLR2D, POLR2E, POLR2F, POLR2G, POLR2H, POLR2I, POLR2J, POLR2K, POLR2L, POU2F1, PPID, PPP5C, PRKCZ, PRMT1, PTGES3, PTK2, RAD21, RUNX1, S1PR3, SHC1, SMC1A, SMC3, SP1, SPHK1, SRC, SRF, STAG1, STAG2, STRN, TBP, TFF1, TFF3, TGFA, TLE3, TNRC6A, TNRC6B, TNRC6C, UHMK1, USF1, USF2, XPO1, YY1, ZDHHC21, ZDHHC7, ZNF217